Caption: Late-steps in the biosynthetic pathway of cyanidin 3-O-glucoside (1). (a) Proposed pathway via cis-leucocyanidin (2R, 3S, 4S-leucocyanidin). (b) Structure of trans-leucocyanidin (2R, 3S, 4R-leucocyanidin). (c) Conversion of quercetin 3-O-glucoside to cyanidin 3-O-glucoside (1) by Clemmensen reduction followed by air oxidation via 2-flavonol 3-O-glucoside (2F3G, 2) and 3-flavonol 3-O-glucosides.
Paper: 5,7,3ʹ,4ʹ-Tetrahydroxyflav-2-en-3-ol 3-O-glucoside, a new biosynthetic precursor of cyanidin 3-O-glucoside in the seed coat of black soybean, Glycine max. Kumi Yoshida, et al. Sci Rep. 2020;10:17184. PMC7560818, F1
Pathway figure: Late-steps in the biosynthetic pathway of cyanidin 3-O-glucoside (1)
